KTI12 (SGD:S000001593) tRNA carrier that plays role in tRNA wobble nucleoside modification
Organism: Saccharomyces cerevisiae S288C
Type: Gene Ontology causal activity model

Annotated activities:
- KTI12 has chromatin binding [direct assay: PMID 15772087]
- KTI12 acts in tRNA wobble uridine modification [mutant phenotype: PMID 18755837]
- KTI12 has tRNA binding; part of tRNA wobble uridine modification [direct assay: PMID 40226916]
Other statements:
- KTI12 (located in cytoplasm) [direct assay: PMID 12139626]
- KTI12 (located in nucleus) [direct assay: PMID 12139626]